A compound

Properties:
Formula: C8H13NO4
Exact mass: 187.0845
Mol weight: 187.19

Name of this compound: N2-Acetyl-L-aminoadipate semialdehyde
KEGG compound C12988

Cross-references:
PubChem: 583377
ChEBI: 61515
NIKKAJI: J1.181.713K
